Peptidoglycan recycling in Crocosphaera subtropica (strain ATCC 51142 / BH68) (Cyanothece sp. (strain ATCC 51142))

Class: Cell wall biogenesis

Member: Anhydro-N-acetylmuramic acid kinase, gene anmK (cce_2824), UniProt B1WUB0, EC 2.7.1.170
  1,6-anhydro-N-acetyl-beta-muramate + ATP + H2O = N-acetyl-D-muramate 6-phosphate + ADP + H(+) [RHEA:24952]
  Evidence for the pathway: by sequence model
